XMP biosynthesis via salvage pathway in Vibrio atlanticus (strain LGP32) (Vibrio splendidus (strain Mel32))

Class: Purine metabolism

Sub-pathway: XMP from xanthine
Step 1 of 1: Xanthine-guanine phosphoribosyltransferase, gene gpt (VS_2420), UniProt B7VJB5, EC 2.4.2.-, 2.4.2.22
  guanine + 5-phospho-alpha-D-ribose 1-diphosphate => GMP + diphosphate [RHEA:25424]
  xanthine + 5-phospho-alpha-D-ribose 1-diphosphate => XMP + diphosphate [RHEA:10800]
  hypoxanthine + 5-phospho-alpha-D-ribose 1-diphosphate => IMP + diphosphate [RHEA:17973]
  Cofactors: Mg(2+)
  Location: Cell inner membrane; Peripheral membrane protein
  Function: Purine salvage pathway enzyme that catalyzes the transfer of the ribosyl-5-phosphate group from 5-phospho-alpha-D-ribose 1-diphosphate (PRPP) to the N9 position of the 6-oxopurines guanine and xanthine to form the corresponding ribonucleotides GMP (guanosine 5'-monophosphate) and XMP (xanthosine 5'-monophosphate), with the release of PPi. To a lesser extent, also acts on hypoxanthine.
  Evidence for the pathway: by sequence model
